Organisms with evidence: Coffea arabica, Coffea canephora
Source: PlantCyc 17.0

Reaction steps (part 2 of 2):
6. trans-5-O-(4-coumaroyl)shikimate + a reduced [NADPH-hemoprotein reductase] + dioxygen => 5-O-caffeoylshikimate + an oxidized [NADPH-hemoprotein reductase] + H2O (EC 1.14.14.96)
   enzyme: 5-O-(4-coumaroyl)-D-quinate/shikimate 3'-hydroxylase [Daucus carota], gene not recorded; evidence: PMID 2821918. Note: Cell suspension cultures catalyze the formation of trans-5-O-caffeoyl-D-quinate (chlorogenate) from trans-5-O-(4-coumaroyl)-D-quinate. trans-5-O-(4-Coumaroyl)shikimate is converted to about the same extent to trans-5-O-caffeoylshikimate. The reaction is strictly dependent on molecular oxygen and on NADPH as reducing cofactor. Competition experiments as well as induction and inhibition phenomena indicate that there is only one enzyme species which is responsibl for the hydroxylation of the 5-O-(4-coumaric) esters of both D-quinate and shikimate. The activity of this enzyme is greatly increased by in vivo irradiation of the cells with blue/uv light.
   enzyme: p-coumaroyl-CoA 3'-hydroxylase, encoded by POPTR_0006s03180.1; evidence: PMID 18316744, 22160716. Note: Please note that this protein was characterized from the hybrid Populus alba x Populus grandidentata (Taxonomy ID: 228933). p-Coumaroyl-CoA 3-hydroxylase (C3H) is a cytochrome P450-dependent monooxygenase that catalyzes the 3'-hydroxylation of p-coumaroyl shikimate and p-coumaroyl quinate. RNA interference mediated suppression of C3H expression leaded to a significant decrease in total lignin content and shift in lignin monomer composition, favoring the generation of p-hydroxyphenyl units at the expense of guaiacyl units while the proportion of syringyl moieties remained constant. Suppression of C3H also resulted in the accumulation of substantial pools of 1-O-p-coumaroyl-beta-d-glucoside and other phenylpropanoid glycosides, and p-coumaroyl shikimate. These results support the involvement of C3H in the lignin biosynthetic pathway, in particular of C3H3. In addition, Chen et al. showed that C3H3 forms membrane protein complexes with C4H1 and C4H2, and that these proteins were related to the convertion of p-coumaric acid to caffeic acid and p-coumaroyl shikimic acid to caffeoyl shikimic acid. Cinnamic acid 4-hydroxylation was also mediated by the same protein complexes. These results indicated that these membrane protein complexes are involved in monolignol biosynthesis.
   enzyme: p-coumaroyl shikimate/quinate 3'-hydroxylase [Arabidopsis thaliana], encoded by REF8 (AT2G40890); located in endoplasmic reticulum; evidence: PMID 11967091, 11967092, 11429408. Note: The enzyme activity towards substrate 4-coumarate is low. However, it very actively converts the shikimate and quinate esters of 4-coumarate.
   enzyme: p-coumaroyl ester 3'-hydroxylase [Coffea canephora], encoded by CYP98A36; evidence: PMID 17333503. Note: A cDNA clone was isolated from different tissues of C. caenophora plant. The cDNA was recombinantly expressed in yeast and the overexpressed protein in the presence of p-coumaroylshikimate as substrate formed caffeoylshikimate with lower efficiency than the gene; CYP98A35. It was also not able to form caffeoylquinate when incubated with the substrate p-coumaroylquinate, unlike CYP98A35 which did catalyze this reaction.
   enzyme: p-coumaroyl ester3'-hydroxylase [Coffea canephora], encoded by CYP98A35; evidence: PMID 17333503. Note: A cDNA clone was isolated from different tissues of C. caenophora plant. The cDNA was recombinantly expressed in yeast and the overexpressed protein in the presence of p-coumaroylshikimate as substrate formed caffeoylshikimate with higher efficiency than the second gene; CYP98A36. It was also able to form caffeoylquinate when incubated with the substrate p-coumaroylquinate, unlike CYP98A36 which did not catalyze this reaction.
7. 5-O-caffeoylshikimate + coenzyme A => (E)-caffeoyl-CoA + shikimate (EC 2.3.1.133)
   enzyme: hydroxycinnamoyl-coenzyme A shikimate/quinate hydroxycinnamoyl transferase [Coffea canephora], encoded by HCT. Note: A cDNA clone was isolated from c.caenophora tissues and the cDNA was recombinantly expressed in E.coli and the protein was shown to be a functional enzyme that catalyzes caffeoyl-CoA and quinic acid or shikimic acid. coffee HCT sequence exhibits 86.9 and 78.3% identity with the tobacco and A. thaliana HCT sequences respectively and also demonstrates that the coffee HCT protein sequence has two conserved sequences, HXXXD and DFGWG, previously identified as key regions in plant acyltransferases
   enzyme: hydroxycinnamoyl-CoA: shikimate/quinate hydroxycinnamoyltransferase [Arabidopsis thaliana], encoded by AT5G48930
   enzyme: hydroxycinnamoyl-CoA: shikimate/quinate hydroxycinnamoyltransferase [Nicotiana tabacum], encoded by HCT; evidence: PMID 12381722. Note: The enzyme catalyzing the formation of both p-coumaroyl/caffeoyl shikimate and quinate esters, i.e. hydroxycinnamoyl-Coenzyme A shikimate/quinate hydroxylcinnamoyl-transferase (HCT) was partially purified from stems of tobacco and recombinant expressed in E. coli. HCT also was able to catalyze the reverse reaction (thioesterase reaction), i.e. the formation of caffeoyl-CoA and p-coumaroyl-CoA from the corresponding hydroxycinnamoylesters indicating that the enzyme is involved both in upstream and downstream reactions relative from the 3'-hydroxylation of those esters.
   enzyme: hydroxycinnamoyl-CoA:shikimate hydroxycinnamoyltransferase [Pinus radiata], encoded by EF121452; evidence: PMID 17609384. Note: A hydroxycinnamoyl-CoA:shikimate hydroxycinnamoyltransferase (HCT) gene from Pinus radiate, a coniferous gymnosperm that does not produce syringyl lignin, was identified. This gene was up-regulated during tracheary element (TE) formation in P. radiata cell cultures and showed 72.6% identity to the amino acid sequence of the Nicotiana tabacum HCT isolated earlier. RNAi-mediated silencing of the putative HCT gene had a strong impact on lignin content, monolignol composition, and interunit linkage distribution. AcBr assays revealed an up to 42% reduction in lignin content in TEs. Pyrolysis-GC/MS, thioacidolysis, and NMR detected substantial changes in lignin composition. Most notable was the rise of p-hydroxyphenyl units released by thioacidolysis, which increased from trace amounts in WT controls to up to 31% in transgenics. Two-dimensional 13C-1H correlative NMR confirmed the increase in p-hydroxyphenyl units in the transgenics and revealed structural differences, including an increase in resinols, a reduction in dibenzodioxocins, and the presence of glycerol end groups. The observed modifications in silenced transgenics validate the targeted gene as being associated with lignin biosynthesis in P. radiata and thus likely to encode HCT. This enzyme therefore represents the metabolic entry point leading to the biosynthesis of methoxylated phenylpropanoids in angiosperm species and coniferous gymnosperms such as P. radiata.
8. S-adenosyl-L-methionine + (E)-caffeoyl-CoA => H+ + feruloyl-CoA + S-adenosyl-L-homocysteine (EC 2.1.1.104)
   enzyme: caffeoyl-CoA 3-O-methyltransferase [Mesembryanthemum crystallinum], encoded by G-27147; activated by Zn2+, Ca2+, Co2+, Mg2+; inhibited by Cu2+; evidence: PMID 12941960, 18342334. Note: The cDNA encoding for a cation (Mg2+) dependent phenylpropanoid and flavonoid O-methyltransferase (PFOMT) was identified by screening a cDNA library generated from irradiated leaves of Mesembryanthemum crystallinum using the caffeoyl-CoA OMT (CCoAOMT) from Stellaria longipes as probe. The gene was recombinant expressed in E. coli, partially purified and catalytic properties of the enzyme determined. Both partially purified native PFOMT and partially purified heterologous PFOMT were functional characterized and confirmed the promiscuous nature of the enzyme(s) with regard to substrate specificity which distinguishes PFOMT from the other members of the more substrate specific class I OMT's. It could be demonstrated that the recombinant PFOMT catalyzed single as well as dual O-methylation(s) with alternating regio-specificity in dependence on the substrates. However, PFOMT catalyzed O-methylation was restricted to the meta-position of aromatic vicinal dihydroxy groups. PFOMT catalyzed the single O-methylation of the flavonoid quercetin to yield isorhamnetin as well as the phenylpropanoids trans-caffeate, 1-O-caffeoyl-β-D-glucose and caffeoyl-CoA to form ferulate, 1-O-feruloyl-β-D-glucose and feruloyl-CoA, respectively. Especially the O-methylation of 1-O-caffeoyl-β-D-glucose is very unique and had not yet been reported. Furthermore, PFOMT catalyzed dual sequential O-methylations of the flavonoids quercetagetin, myricetin and gossypetin generating quercetagetin 3',6-dimethyl ether, syringetin and gossypetin 3',8-dimethyl ether via corresponding monomethylated intermediates which is also a unique feature of the PFOMT compared to other class I OMT's. The PFOMT has been suggested to form a subclade within the class I OMT's based on its broad substrate acceptance and phylogenetic analysis. Using site-directed mutagenesis, in silico docking experiments and crystalized PFOMT the reason behind the broad substrate range catalyzed by the dimeric PFOMT was found to lay in the structure of the N-terminus and a variable loop near the C-terminus. Only small changes in these two regions transformed the broad substrate specificity of the PFOMT into the narrow substrate specificity of a CCoAOMT.
   enzyme: caffeoyl-CoA O-methyltransferase [Oryza sativa], encoded by ROMT-15; evidence: PMID 16412485, 17943312. Note: The ROMT-15 gene was one of 19 genes an O-methyltransferase (OMT) domain found in the rice genome. It was one of only two class I OMTs, which resemble EC 2.1.1.104, caffeoyl-CoA O-methyltransferase. Real-time PCR showed that the gene was expressed in stem and roots more than in other tissues. The gene was later cloned with as a glutathione S-transferase (GST) tag and expressed in Escherichia coli, and the recombinant protein was purified. Assays with potential substrates showed that the enzyme was active with both trans-caffeoyl-CoA and flavonoids. had the highest activity with 7,8-dihydroxyflavone, followed by myricetin, trans-caffeoyl-CoA, luteolin, tricetin, and 5-hydroxyferulate. The enzyme could not utilize the flavanones (2S)-naringenin, (+)-taxifolin and (2S)-eriodictyol, the flavone apigenin, and the flavonol kaempferol, suggesting that 2,3-double bond and hydroxyl groups at positions 3' and 4' are both required for catalytic activity. When acting on most flavonoids, the enzyme catalyzed a 3'-hydroxylation. However, after acting on tricetin and on myricetin, forming selgin and laricitrin, respectively, the enzyme catalyzed the 5'-hydroxylation of the prduct, forming tricin and syringetin, respectively. This activity is known as EC 2.1.1.175, tricin synthase. Unlike the wheat enzyme EC 2.1.1.169, tricetin 3′,4′,5′-O-trimethyltransferase, the enzyme did not catalyze a third hydroxylation reaction on tricin. The activity of the enzyme is metal-dependent, and Mg2+ is the best cation for catalytic activity, followed by Co2+ and Mn2+.
   enzyme: caffeoyl-CoA O-methyltransferase [Arabidopsis thaliana], encoded by CCoAOMT1 (AT4G34050). Note: Arabidopsis plants accumulate scopoletin, predominantly in roots. The caffeoyl-CoA O-methyltransferase, CCoAOMT1 (At4G34050), is involved in producing the precursor feruloyl-CoA. The amount of scopoletin in CCoAOMT1 mutant plant roots was only 30% of the level in wild-type roots. In an in vitro assay of the recombinant CCoAOMT1, caffeoyl-CoA was shown a good substrate. In contrast, the enzyme activity with caffeic acid was only 5% of the activity with caffeoyl-CoA.
   enzyme: Caffeoyl-CoA O-methyltransferase [Medicago sativa], encoded by CAMT_MEDSA; evidence: PMID 11158530. Note: Transgenic alfalfa plants harboring caffeoyl coenzyme A O-methyltransferase (CCoAOMT) cDNA sequences under control of the bean phenylalanine ammonia-lyase PAL2 promoter were generated and characterized. Strong downregulation of CCoAOMT led to reduced lignin levels, a reduction in G units without reduction in S units, and increases in beta-5 linked dimers of G units. Accumulation of soluble caffeic acid beta-d-glucoside were also determined in CCoAOMT downregulated plants. The results suggest that CCoAOMT does not significantly contribute to the 3-O-methylation step in S lignin biosynthesis in alfalfa.
   enzyme: caffeoyl-CoA 3-O methyltransferase [Coffea canephora], encoded by CCoAOMT1. Note: A cDNA clone was isolated from tissues of C. caenophora. The cDNA was recombinantly expresed in E.coli and the protein was purified by GST tag chromatography. The recombinant protein was shown to be a Caffeoyl-CoA 3-O methyltransferase. The transcript levels peak at the green and yellow stages and falling at the red stage and is expressed in all the tissues examined.
   enzyme: caffeoyl-CoA-O-methyltransferase [Capsicum chinense], encoded by CCoAOMT. Note: A cDNA clone was isolated from habanero Capsicum chinense placenta. Transcript accumulation of CCoAOMT was seen in the placental tissue at three different fruit maturity stages. The molecular weight of the protein was determined at 39.6 kDa and it was shown to catalyze the conversion of (E)-caffeoyl-CoA to feruloyl-CoA.
   enzyme: caffeoyl-CoA O-methyltransferase [Arabidopsis thaliana], encoded by AT1G67990; evidence: PMID 19077165. Note: At1G67990 was expressed in E. coli, purified and analyzed for enzyme activity. The recombinant enzyme was found to catalyze the methylation of caffeoyl-CoA, trihydroxyferuloyl spermidine and tricaffeoyl spermidine. Mono- and di-methylated intermediates were identified, in addition to the tri-methylated products. It is noteworthy that although in vitro enzyme assays detected At1G67990 activity with tricaffeoyl spermidine, there may be other unknown methyltransferases involved in the O-methylation of tricaffeoyl spermidine in vivo. This was indicated in At1G67990 RNAi silenced mutants, where trihydroxyferuloyl spermidine was increasingly accumulated, but no accumulation of tricaffeoyl spermidine was found.
   enzyme: caffeoyl-CoA O-methyltransferase [Arabidopsis thaliana], encoded by AT4G26220; evidence: PMID 23416302, 23644174. Note: The CCoAOMT7 (AT4G26220) gene of Arabidopsis thaliana col belongs to a group of Mg2+-dependent low molecular weight (23–27 kDa) methyltransferases with a preference for caffeoyl coenzyme A esters known as CCoAOMTs. The gene was cloned and functionally expressed in Escherichia coli, and the recombinant protein was purified to homogeneity. The purified protein was able to methylate trans-caffeoyl-CoA as expected, but was much more active with luteolin (3-fold) and quercetin (2-fold). The enzyme was also active with the flavanone (2S)-eriodictyol (at half the activity with trans-caffeoyl-CoA). Rather unusally, the enzyme could methylate this substrate at either the 3' or 4' positions,forming homoeriodictyol and (2S)-hesperetin, respectively. The was used as part of an engineered pathway for the production of scopoletin. The recombinant E. coli strain was able to produce 6.6 mg/L scopoletin in 60 h when 1 mM trans-caffeate was fed, indicating that the enzyme is functional in vivo and can utilize the Escherichia coli endogenous S-adenosyl-L-methionine as the methyl donor.
   enzyme: Caffeoyl coenzyme A O-methyltransferase [Linum usitatissimum], encoded by Lus10019841.g. Note: Caffeoyl coenzyme A O-methyltransferase (CCoAOMT, EC 2.1.1.104) down-regulated-flax (Linum usitatissimum) plants were generated using an antisense strategy and functionally characterized. Chemical analyses (acetyl bromide and thioacidolysis) revealed that the lignin quantity was reduced and that the Syringyl/Guaïacyl (S/G) lignin monomer ratio was modified in the non-condensed lignin fraction of two independent down-regulated lines. In addition UV microspectroscopy also indicated that CCoAOMT down-regulation induced changes in xylem cell-wall structure and the lignin fractions. Recombinant flax CCoAOMT protein was produced and its affinity for different potential substrates evaluated. Results indicated that the preferred substrate was caffeoyl coenzyme A, followed by 5-hydroxyconiferaldehyde suggesting that flax CCoAOMT possesses a small, but probably significant 5' methylating activity, in addition to a more usual 3' methylating activity [PMID 19004632].
   follows step 4

Genes (28): LE4CL-1, 4CL5, Sb04g005210, LOC_Os02g08100.1, 4CL2, 4CL1, Pavirv00037939m, 4CL3, CNL, HQT, AT5G48930, HCT, C3H1, REF8, CYP98A35, HCT1b, HCT1a, POPTR_0006s03180, CYP98A36, EF121452, G-27147, ROMT-15, CCoAOMT1, CAMT_MEDSA, CCoAOMT, AT1G67990, AT4G26220, Lus10019841.g

This is the pathway chlorogenic acid biosynthesis I (part 2 of 2)
